Organism: Mus musculus

Components:
- Kcne1 (Potassium voltage-gated channel subfamily E member 1, UniProt P23299)
- Kcnq1 (Potassium voltage-gated channel subfamily KQT member 1, UniProt P97414)

Ligands: K+ (CHEBI:29103)
Evidence: biological system reconstruction evidence by experimental evidence from mixed species used in manual assertion (ECO:0005543); intact:EBI-9869713
References: PMID 20974964, PMID 25037568, PMID 12623297

Complex: KCNQ1-KCNE1 I(Ks) channel complex
Complex Portal accession: CPX-3274
Also called: KvLQT1-MinK complex

A voltage-gated K+ channel that produces the delayed rectifier, slow K+ current (IKs) in cardiac myocytes. IKS is a major repolarization current in the heart that responds rapidly and robustly to sympathetic nervous system stimulation. Binding of beta subunit MinK (KCNE1) modifies the gating properties of the channel: it increases the single channel conductance, slows the rate of activation and removes (or greatly slows) inactivation of KCNQ1 alpha subunits.

Properties: KvLQT1 (or KCNQ1) is the alpha subunit and MinK (or KCNE1) the beta subunit of the channel. The two subunits coassemble to form heteromultimer channels, with unknown and probably varying stoichiometry. Based on other voltage-gated K+ channels it is assumed that four KCNQ1 alpha subunits coassemble to form the pore-forming unit, however specific structural evidence is lacking. Evidence suggests that more than one MinK subunit might interact with each KCNQ1 subunit. It is believed that KCNQ1 alpha subunits can also coassemble between them only, to form functional homomultimers, however the presence of MinK is required to reproduce the kinetic properties of the native IKs current. Also, MinK coassembly is necessary to mediate the characteristic IKs response to sympathetic stimulation.

Gene Ontology: cardiac muscle cell contraction (GO:0086003); membrane repolarization during cardiac muscle cell action potential (GO:0086013); potassium ion export across plasma membrane (GO:0097623); voltage-gated potassium channel activity involved in cardiac muscle cell action potential repolarization (GO:0086008); outward rectifier potassium channel activity (GO:0015271); voltage-gated potassium channel complex (GO:0008076); potassium ion binding (GO:0030955); regulation of ventricular cardiac muscle cell membrane repolarization (GO:0060307)